# hexaprenyl diphosphate synthase
KEGG ortholog K21268
Symbol: gdS-2
EC: 2.5.1.82

[Reactions catalysed]
  Geranylgeranyl diphosphate + 2 Isopentenyl diphosphate <=> all-trans-Hexaprenyl diphosphate + 2 Diphosphate (R09246)

[Pathways]
  Terpenoid backbone biosynthesis (map00900)
  Biosynthesis of secondary metabolites (map01110)

[Functional classification]
  Enzymes > 2. Transferases > 2.5  Transferring alkyl or aryl groups, other than methyl groups > 2.5.1  Transferring alkyl or aryl groups, other than methyl groups (only sub-subclass identified to date) > 2.5.1.82  hexaprenyl diphosphate synthase [geranylgeranyl-diphosphate specific]

[Cross-references]
  COG: COG0142
  GO: 0052922

[References]
  Hemmi H et al. Novel medium-chain prenyl diphosphate synthase from the thermoacidophilic archaeon Sulfolobus solfataricus. J Bacteriol 184:615-20 (2002) doi:10.1128/JB.184.3.615-620.2002
